3-cresol
Homo sapiens, Comparative Toxicogenomics Database, MeSH C042041

3-cresol affects the activity of protein polymorphism:
- SCN4A (PMID 11282107)
